Causal activity model. Organism: Mus musculus.

1. activity of Npr2 [PMID 23065701]
   part of: multicellular organismal reproductive process [PMID 23065701]

2. activity of Npr2 [PMID 23065701]
   part of: single fertilization [PMID 23065701]

3. activity of Npr2 [PMID 23065701]
   part of: multicellular organism growth [PMID 23065701]

4. activity of Npr2 [PMID 23065701]
   part of: bone growth [PMID 23065701]

5. activity of Npr2 [PMID 23065701]
   part of: activation of meiosis involved in egg activation [PMID 23065701]

6. activity of Npr2 [PMID 23065701]
   occurs in: osteoblast [PMID 23065701]

7. activity of Npr2 [PMID 23065701]
   occurs in: chondrocyte [PMID 23065701]

8. activity of Npr2 [PMID 23065701]
   part of: growth plate cartilage development [PMID 23065701]

9. activity of Npr2 [PMID 23065701]
   part of: MAPK cascade [PMID 23065701]

Gene products: Npr2

Model: Npr2 mouse PMID:23065701